Biotin biosynthesis in Paracoccus denitrificans (strain Pd 1222)

Class: Cofactor biosynthesis

Sub-pathway: biotin from 7,8-diaminononanoate
Step 2 of 2: Biotin synthase 1, gene bioB1 (Pden_1433), UniProt A1B1Z0, EC 2.8.1.6
  (4R,5S)-dethiobiotin + (sulfur carrier)-SH + 2 reduced [2Fe-2S]-[ferredoxin] + 2 S-adenosyl-L-methionine = (sulfur carrier)-H + biotin + 2 5'-deoxyadenosine + 2 L-methionine + 2 oxidized [2Fe-2S]-[ferredoxin] [RHEA:22060]
  Cofactors: [4Fe-4S] cluster, [2Fe-2S] cluster
  Function: Catalyzes the conversion of dethiobiotin (DTB) to biotin by the insertion of a sulfur atom into dethiobiotin via a radical-based mechanism.
  Evidence for the pathway: by sequence model
Step 2 of 2: Biotin synthase 2, gene bioB2 (Pden_2916), UniProt A1B656, EC 2.8.1.6
  (4R,5S)-dethiobiotin + (sulfur carrier)-SH + 2 reduced [2Fe-2S]-[ferredoxin] + 2 S-adenosyl-L-methionine = (sulfur carrier)-H + biotin + 2 5'-deoxyadenosine + 2 L-methionine + 2 oxidized [2Fe-2S]-[ferredoxin] [RHEA:22060]
  Cofactors: [4Fe-4S] cluster, [2Fe-2S] cluster
  Function: Catalyzes the conversion of dethiobiotin (DTB) to biotin by the insertion of a sulfur atom into dethiobiotin via a radical-based mechanism.
  Evidence for the pathway: by sequence model
